Type: natural product

Targets:
- RyR1 [RYR1] (activator, non-selective; human; pharmacological; nM - μM range)
- RyR1 [RYR1] (channel blocker, non-selective; human)
- RyR2 [RYR2] (activator, non-selective; human; pharmacological; nM - μM range)
- RyR2 [RYR2] (channel blocker, non-selective; human)
- RyR3 [RYR3] (activator, non-selective; human; pharmacological; nM - μM range)

Ligand: ryanodine